Cyproterone Acetate
Mesocricetus auratus, Comparative Toxicogenomics Database, MeSH D017373

Interactions in context:
- Cyproterone Acetate inhibits the reaction [Dihydrotestosterone results in decreased activity of LPO protein] (PMID 16469299)
